Category: bile acid
Organism: Homo sapiens
Source: HGNC, functional category of intercellular communication
Parent category: receptor

Members (1):
GPBAR1